Olfr32 (MGI:MGI:109303)
Organism: Mus musculus
Type: Gene Ontology causal activity model

Annotated activities:
- Or4b1d acts causally upstream of or within G protein-coupled receptor signaling pathway [PMID 14611657]
- Or4b1d acts causally upstream of or within sensory perception of smell [PMID 14611657]
- Or4b1d has olfactory receptor activity [PMID 14611657]
Other statements:
- Or4b1d (located in membrane) [PMID 14611657]